Text mining of the figure suggests these Homo sapiens genes: PREB, ABCA1, FAS, LDLR, ABCG1, CETP, LPL, NPC1L1, ABCG5, TG, ABCG8

Caption: The in vivo pathways for disposal of excess cellular – in this case, macrophage – cholesterol from the organism, so called ‘reverse cholesterol transport,’ are depicted. Proteins in green font are encoded by LXR target genes, and are thus upregulated by LXR agonists (note, however, that cytochrome P450 family 7 subfamily A member 1 [CYP7A1] is an LXR target in mice and not humans, and cholesteryl ester transfer protein [CETP] is expressed in humans but not mice). ATP Binding Cassette (ABC)A1 in enterocytes and hepatocytes generates plasma high density lipoprotein (HDL) by lipidation of plasma apolipoprotein (apo)A-I. HDL in turn induces cholesterol efflux from macrophages via cooperative interactions with ABCA1 and ABCG1. HDL-associated cholesterol can then either be cleared via hepatocyte scavenger receptor (SR)-BI, or transferred to apoB100-containing lipoproteins via CETP in exchange for triglyceride (TG). Finally, apoB100-lipoprotein cholesterol is cleared from the plasma either by hepatocyte low density lipoprotein receptor (LDLR), or by trans-enterocyte transfer into the gut lumen, the so-called ‘trans-intestinal cholesterol excretion’ (TICE) pathway. Hepatic cholesterol that is not used to assemble very LDL (VLDL) mnplasma particles can be excreted into the biliary system (and from there into the gut lumen), either via ABCG5/8-dependent transport as free cholesterol, or as bile acids, after conversion by CYP7A1. In enterocytes, LXR upregulates ABCA1 (driving HDL production) and ABCG5/8 (promoting cholesterol efflux into gut lumen), and downregulates Niemann Pick C1 like 1 (NPC1L1) protein (reducing uptake of luminal cholesterol). Taken together, enterocyte LXR increases plasma HDL, reduces cholesterol absorption, and promotes cholesterol excretion. Hepatic LXR increases plasma HDL and promotes biliary cholesterol excretion. Hepatic LXR also induces the lipogenic genes sterol response element binding protein (SREBP)-1c, fatty acid synthase (FAS), and stearoyl coA-desaturase (SCD)1, as well as inducible degrader of the LDLR (IDOL). In rodent models, treatment with LXR agonists drives fecal excretion of macrophage-derived cholesterol (ie, RCT). HL, hepatic lipase; IDL, intermediate density lipoprotein; LPL, lipoprotein lipase.
Paper: The Challenges and Promise of Targeting the Liver X Receptors for Treatment of Inflammatory Disease. Michael B. Fessler. Pharmacol Ther. ;181:1-12. PMC5743771, F2
Pathway figure: Challenges and Promise of Targeting the Liver X Receptors for Treatment of Inflammatory Disease
